Curated chemical-gene interactions, Comparative Toxicogenomics Database
Organism: organism not stated

Effects on cell and tissue processes:
- the compound results in increased DNA alkylation (PMID 23933409)

Compound: 2,2',2''-trichlorotriethylamine (MeSH C009802)
